Curated chemical-gene interactions, Comparative Toxicogenomics Database
Organism: Mus musculus

Effects on cell and tissue processes:
- [Podophyllotoxin affects amino acid metabolic process] which results in increased abundance of the compound, in Heart (PMID 39706312)

Compound: N-epsilon-acetyllysine (MeSH C016949)
